# RRM1
Organism: Homo sapiens

Complexes listed under this subunit:
1. HT_SC_Cluster278: RRM1, MAT2A, MAT1A [Compleat]
2. ribonucleoside-diphosphate reductase complex: RRM1, RRM2, RRM2B [Compleat; PMID 10716984]
3. RRM1 x2 [PDB; PDB:5tus, PDB:3hnc, PDB:2wgh, PDB:6l3r, PDB:3hne, PDB:6l7l, PDB:5d1y, PDB:6lkm]
4. Ribonucleotide reductase: RRM1 x2, RRM2 x2 [ComplexPortal, SIGNOR; PMID 24600515, 14755292, 18997010; PDB:3VPM, PDB:3HND, PDB:3OLJ, PDB:3VPO, PDB:3VPN, PDB:3HNE, PDB:4X3V, PDB:3HNF]
5. Ribonucleoside-diphosphate reductase RR1 complex, RRM2B variant: RRM1 x2, RRM2B x2 [ComplexPortal; PMID 24600515, 14755292, 18997010; PDB:3VPM, PDB:3HND, PDB:3OLJ, PDB:3VPN, PDB:3VPO, PDB:2UW2, PDB:4X3V, PDB:3HNF]